N-Acetyl-D-talosamine
KEGG compound C21061
Also called: 2-Acetamido-2-deoxy-D-talopyranose

Properties
  Formula: C8H15NO6
  Exact mass: 221.0899
  Mol weight: 221.21

Cross-references
  PubChem: 254816286
  ChEBI: 182169
